Protein lipoylation via endogenous pathway in Methylobacillus flagellatus (strain ATCC 51484 / DSM 6875 / VKM B-1610 / KT)

Class: Protein modification

Sub-pathway: protein N(6)-(lipoyl)lysine from octanoyl-[acyl-carrier-protein]
Step 1 of 2: Octanoyltransferase, gene lipB (Mfla_2500), UniProt Q1GYC2, EC 2.3.1.181
  octanoyl-[ACP] + L-lysyl-[protein] = N(6)-octanoyl-L-lysyl-[protein] + holo-[ACP] + H(+) [RHEA:17665]
  Location: Cytoplasm
  Function: Catalyzes the transfer of endogenously produced octanoic acid from octanoyl-acyl-carrier-protein onto the lipoyl domains of lipoate-dependent enzymes. Lipoyl-ACP can also act as a substrate although octanoyl-ACP is likely to be the physiological substrate.
  Evidence for the pathway: by sequence model
Step 2 of 2: Lipoyl synthase, gene lipA (Mfla_2501), UniProt Q1GYC1, EC 2.8.1.8
  [[Fe-S] cluster scaffold protein carrying a second [4Fe-4S](2+) cluster] + N(6)-octanoyl-L-lysyl-[protein] + 2 oxidized [2Fe-2S]-[ferredoxin] + 2 S-adenosyl-L-methionine + 4 H(+) = [[Fe-S] cluster scaffold protein] + N(6)-[(R)-dihydrolipoyl]-L-lysyl-[protein] + 4 Fe(3+) + 2 hydrogen sulfide + 2 5'-deoxyadenosine + 2 L-methionine + 2 reduced [2Fe-2S]-[ferredoxin] [RHEA:16585]
  Cofactors: [4Fe-4S] cluster
  Location: Cytoplasm
  Evidence for the pathway: by sequence model
